# hydroxycinnamoyl-CoA:anthocyanidin 3,5-diglucoside 5-O-glucoside-6'''-O-hydroxycinnamoyltransferase
KEGG reaction R07880

Equation:
Pelargonin + p-Coumaroyl-CoA <=> Pelargonidin 3-O-beta-D-glucoside 5-O-(6-coumaroyl-beta-D-glucoside) + CoA

Compounds:
CoA (C00010, C21H36N7O16P3S)
p-Coumaroyl-CoA (C00223, C30H42N7O18P3S)
Pelargonin (C08725, C27H31O15)
Pelargonidin 3-O-beta-D-glucoside 5-O-(6-coumaroyl-beta-D-glucoside) (C16349, C36H37O17)

Substrate-product pairs:
CoA / p-Coumaroyl-CoA (RC00004)
Pelargonin / Pelargonidin 3-O-beta-D-glucoside 5-O-(6-coumaroyl-beta-D-glucoside) (RC00041)

Pathways:
Anthocyanin biosynthesis (map00942)

Enzymes:
anthocyanin 5-(6'''-hydroxycinnamoyltransferase) (EC 2.3.1.153)

Orthologs:
anthocyanin 5-aromatic acyltransferase (K12936)
